2,2',4,4',5,6'-Hexabromodiphenyl ether
KEGG compound C18138
Also called: PBDE 154; BDE 154

Properties
  Formula: C12H4Br6O
  Exact mass: 637.5362
  Mol weight: 643.58

Classification
  Endocrine disrupting compounds > Flame retardants > PBDEs

Cross-references
  CAS: 207122-15-4
  PubChem: 96024355
  ChEBI: 81535
  NIKKAJI: J201.391F
